24 reactions in ModelSEED biochemistry, ordered through shared intermediates.

1. rxn25059 | indoleamine 2,3-dioxygenase | O2 + L-Tryptophan => N-Formyl-L-kynurenine | EC 1.13.11.11, 1.13.11.52
2. rxn19202 | formylkynureninase | H2O + N-Formyl-L-kynurenine <=> Formate + H+ + Kynurenine | EC 3.5.1.9
3. rxn17658 | kynurenine-oxoglutarate transaminase | 2-Oxoglutarate + Kynurenine <=> L-Glutamate + 4-(2-Aminophenyl)-2,4-dioxobutanoate | EC 2.6.1.7; dG'0 -1.6 +/- 0.5 kcal/mol (eQuilibrator)
4. rxn02467 | R03445 | 4-(2-Aminophenyl)-2,4-dioxobutanoate => H2O + Kynurenate
5. rxn00728 | L-Kynurenine hydrolase | H2O + L-Kynurenine => L-Alanine + H+ + Anthranilate | EC 3.7.1.3; dG'0 -13.9 +/- 0.6 kcal/mol (eQuilibrator)
6. rxn16359 | anthranilate,FAD:oxygen oxidoreductase (3-hydroxylating) | O2 + Anthranilate + FADH2 => H2O + FAD + 3-Hydroxyanthranilate | EC 1.14.14.8
7. rxn01927 | 3-Hydroxyanthranilate:oxygen 3,4-oxidoreductase (decyclizing) | O2 + 3-Hydroxyanthranilate => 2-Amino-3-carboxymuconate semialdehyde | EC 1.13.11.6
8. rxn03003 | 2-Amino-3-carboxymuconate semialdehyde carboxy-lyase | H+ + 2-Amino-3-carboxymuconate semialdehyde => CO2 + 2-Aminomuconate semialdehyde | EC 4.1.1.45
9. rxn02744 | 2-Aminomuconate semialdehyde:NAD+ 6-oxidoreductase | H2O + NAD + 2-Aminomuconate semialdehyde => NADH + 2 H+ + o-Aminomuconate | EC 1.2.1.32; dG'0 -8.5 +/- 0.4 kcal/mol (eQuilibrator)
10. rxn01421 | R01937 | H2O + NADH + H+ + o-Aminomuconate => NAD + NH3 + 2-Oxoadipate | EC 1.5.1.-
11. rxn01418 | 2-oxoadipate dehydrogenase complex | NAD + CoA + 2-Oxoadipate <=> NADH + CO2 + Glutaryl-CoA | EC 1.2.4.2, 1.8.1.4, 2.3.1.61
12. rxn01435 | L-Kynurenine:2-oxoglutarate aminotransferase | 2-Oxoglutarate + L-Kynurenine <=> L-Glutamate + 4-(2-Aminophenyl)-2,4-dioxobutanoate | EC 2.6.1.7; dG'0 -1.6 +/- 0.5 kcal/mol (eQuilibrator)
13. rxn21079 | 3-hydroxy-L-kynurenine-oxoglutarate transaminase | 2-Oxoglutarate + 3-Hydroxykynurenine <=> L-Glutamate + 4-(2-Amino-3-hydroxyphenyl)-2,4-dioxobutanoate | EC 2.6.1.7; dG'0 -1.6 +/- 0.5 kcal/mol (eQuilibrator)
14. rxn02780 | R03954 | 4-(2-Amino-3-hydroxyphenyl)-2,4-dioxobutanoate => H2O + Xanthurenate
15. rxn13171 | Kynurenine 3-monooxygenase | NADPH + O2 + H+ + L-Kynurenine => H2O + NADP + 3-Hydroxykynurenine | EC 1.14.13.9
16. rxn13182 | 3-HYDROXY-KYNURENINASE-RXN.c | H2O + 3-Hydroxykynurenine => L-Alanine + H+ + 3-Hydroxyanthranilate | EC 3.7.1.3; dG'0 -13.9 +/- 0.6 kcal/mol (eQuilibrator)
17. rxn18182 | 2-aminomuconate aminohydrolase | H2O + o-Aminomuconate => NH3 + (2Z)-5-oxohex-2-enedioate | EC 3.5.99.5; dG'0 -6.6 +/- 0.6 kcal/mol (eQuilibrator)
18. rxn19993 | L-kynurenine hydrolase | H2O + Kynurenine => L-Alanine + H+ + Anthranilate | EC 3.7.1.3; dG'0 -13.9 +/- 0.6 kcal/mol (eQuilibrator)
19. rxn47943 | unnamed reaction | O2 + Anthranilate + FADH2 => H2O + FAD + H+ | EC 1.14.14.8
20. rxn19994 | L-kynurenine-3-hydroxylase | NADPH + O2 + H+ + Kynurenine => H2O + NADP + 3-Hydroxykynurenine | EC 1.14.13.9
21. rxn21080 | RXN-10723.c | 2-Aminomuconate semialdehyde => H2O + H+ + Picolinic acid
22. rxn41825 | unnamed reaction | H2O + N-Formyl-L-kynurenine => Formate + H+ + L-Kynurenine | EC 3.5.1.9
23. rxn42805 | unnamed reaction | H2O + o-Aminomuconate => NH3 + (3E)-2-oxohex-3-enedioate | EC 3.5.99.5; dG'0 -6.6 +/- 0.6 kcal/mol (eQuilibrator)
24. rxn44063 | unnamed reaction | NADH + H+ + (3E)-2-oxohex-3-enedioate => NAD + 2-Oxoadipate | dG'0 -14.7 +/- 0.6 kcal/mol (eQuilibrator)

These steps belong to the MetaCyc pathway L-tryptophan degradation XI (mammalian, via kynurenine).
Classes: L-tryptophan Degradation; Proteinogenic Amino Acid Degradation; Amino Acid Degradation; Degradation/Utilization/Assimilation
Contains: 2-amino-3-carboxymuconate semialdehyde degradation to glutaryl-CoA; anthranilate degradation IV (aerobic); L-tryptophan degradation I (via anthranilate); L-tryptophan degradation to 2-amino-3-carboxymuconate semialdehyde